Ligand: PF-3758309
Type: synthetic organic

Targets:
1. large tumor suppressor kinase 1 [LATS1] (inhibitor, inhibition; pKd 6.8; human; PMID 29191878)
2. p21 (RAC1) activated kinase 1 [PAK1] (inhibitor, inhibition, non-selective; pKi 7.4; human; PMID 24432870)
3. p21 (RAC1) activated kinase 2 [PAK2] (inhibitor, inhibition, non-selective; pIC50 6.7; human; PMID 26191365)
4. p21 (RAC1) activated kinase 3 [PAK3] (inhibitor, inhibition, non-selective; pIC50 7.0; human; PMID 26191365)
5. p21 (RAC1) activated kinase 4 [PAK4] (inhibitor, inhibition, non-selective; pKi 7.8; human; PMID 24432870)
6. p21 (RAC1) activated kinase 5 [PAK5] (inhibitor, inhibition, non-selective; pIC50 6.8; human; PMID 26191365)
7. p21 (RAC1) activated kinase 6 [PAK6] (inhibitor, inhibition, non-selective; pIC50 6.7; human; PMID 26191365)